A biosynthetic gene cluster
Organism: Streptomyces griseoviridis (NCBI taxon 45398)
Biosynthetic class: PKS, Type I
Locus: AB469822.1
Annotation: completeness unknown, quality questionable.

Genes, in cluster order
- rphY (BAG84240.1; 108 aa, - strand): hypothetical protein
- rphW (BAG84241.1; 401 aa, - strand): putative L-prolyl-PCP dehydrogenase. predicted role: biosynthetic, additional; domains Acyl-CoA_dh_N, Acyl-CoA_dh_M, Acyl-CoA_dh_1
- rphX (BAG84242.1; 927 aa, - strand): putative beta-ketomyristoyl-ACP synthase. predicted role: biosynthetic, additional; domain order PKS_KS(Hybrid-KS) - PKS_KS(Trans-AT-KS)
- rphD (BAG84243.1; 253 aa, - strand): putative transcriptional regulator. predicted role: regulatory
- rphA1 (BAG84244.1; 777 aa, - strand): putative ABC-transporter
- rphA2 (BAG84245.1; 241 aa, - strand): putative ABC-transporter. predicted role: transport
- rphA3 (BAG84246.1; 225 aa, - strand): putative transcriptional regulator. predicted role: regulatory
- rphM (BAG84247.1; 625 aa, + strand): putative L-prolyl-AMP ligase. predicted role: biosynthetic; domain order AMP-binding
- rphL (BAG84248.1; 2402 aa, + strand): putative polyketide synthase. predicted role: biosynthetic; domain order CAL_domain - ACP - PKS_KS(Hybrid-KS) - PKS_AT - PKS_PP - Aminotran_1_2
- rphK (BAG84249.1; 370 aa, + strand): putative oxidoreductase. predicted role: biosynthetic, additional; domain order NAD_binding_4
- rphJ (BAG84250.1; 420 aa, + strand): putative thioesterase. predicted role: biosynthetic, additional; domain order Thioesterase
- rphG2 (BAG84251.1; 442 aa, + strand): putative oxygenase
- rphG3 (BAG84252.1; 326 aa, + strand): putative oxygenase
- rphG4 (BAG84253.1; 366 aa, + strand): putative oxygenase
- rphI (BAG84254.1; 362 aa, + strand): putative O-methyltransferase. predicted role: biosynthetic, additional; domain order oMT
- rphH (BAG84255.1; 1081 aa, + strand): putative pyrrole-condensing enzyme. predicted role: biosynthetic; domains PPDK_N
- rphG (BAG84256.1; 381 aa, + strand): putative oxygenase
- rphZ (BAG84257.1; 226 aa, - strand): putative response regulator
- rphV (BAG84258.1; 450 aa, - strand): putative dehydrogenase
- rphU (BAG84259.1; 288 aa, - strand): putative 4'-phosphopantetheinyl transferase. predicted role: biosynthetic, additional
- rphT (BAG84260.1; 297 aa, - strand): hypothetical protein
- rphP (BAG84261.1; 340 aa, + strand): putative 3-oxoacyl-ACP synthase. predicted role: biosynthetic, additional; domains fabH
- rphO (BAG84262.1; 92 aa, + strand): putative peptidyl carrier protein. predicted role: biosynthetic, additional
- rphN (BAG84263.1; 634 aa, + strand): putative 4-hydroxy-2,2'-bipyrrole-4-methanol synthase. predicted role: biosynthetic; domain order PP-binding - PP-binding - Aminotran_1_2

References: PMID 19329986, doi:10.1016/s0040-4039(00)79061-7, doi:10.1021/np7007494, doi:10.1038/s41429-017-0011-1, doi:10.1038/s41429-022-00572-0

This cluster makes Roseophilin, Prodigiosin R1, Prodigiosin R2, Prodigiosin R3 (MIBiG BGC0000257).

Compounds
- Roseophilin: C27H33ClN2O2, 452.2231 Da; SMILES CC(C)[C@@H]1[C@H]2CCCCCCCCC3=NC(=C2C4=C(C=C(O4)C5=C(C=CN5)Cl)OC)C1=C3; bioactivity: cytotoxic at 0.34 micromolar; structure evidence: NMR [doi:10.1016/s0040-4039(00)79061-7]; database ids npatlas:NPA002965
- Prodigiosin R1: C27H37N3O, 419.2937 Da; SMILES CC(C)CC1CCCCCCCCC2=CC1=C(N2)C=C3C(=CC(=N3)C4=CC=CN4)OC; bioactivity: cytotoxic at 1.7 micromolar; structure evidence: NMR [doi:10.1021/np7007494]; database ids npatlas:NPA005906
- Prodigiosin R2: C27H35N3O, 417.2780 Da; SMILES CC(C)C1C2CCCCCCCCC3=NC(=C2C4=C(C=C(N4)C5=CC=CN5)OC)C1=C3; bioactivity: cytotoxic at 0.41 micromolar; structure evidence: NMR [doi:10.1038/s41429-017-0011-1]; database ids npatlas:NPA021728
- Prodigiosin R3: C27H33N3O, 415.2624 Da; SMILES COC1=C(C2=C3C4=C(C(CCC5)=N3)C5CCCCC2C4C(C)C)NC(C6=CC=CN6)=C1; bioactivity: cytotoxic at 2.1 micromolar; structure evidence: NMR [doi:10.1038/s41429-022-00572-0]